Distribution of fluxes in the central metabolism predicted by pFBA for the models: iFF708 (green), iMM904 (blue), iTO977 (orange) and Yeast 6 (black)
Improving the flux distributions simulated with genome-scale metabolic models of Saccharomyces cerevisiae. Rui Pereira, et al. Metab Eng Commun. 2016 Dec;3:153-163. PMC5779720, F2

Distribution of fluxes in the central metabolism predicted by pFBA for the models: iFF708 (green), iMM904 (blue), iTO977 (orange) and Yeast 6 (black). The flux values shown are normalized to a glucose uptake rate of 100 arbitrary units. Growth rates for each model: iFF708–0.11 h−1, iMM904–0.11 h−1, iTO977–0.11 h−1, Yeast 6–0.09 h−1. Reactions: ACONT- aconitase, ACS- acetyl-CoA synthetase, ADH- alcohol dehydrogenase, AKGD- alpha-ketoglutarate dehydrogenase, ALD- aldehyde dehydrogenase, CSm- citrate synthase, FBA- fructose 1,6-bisphosphate aldolase, FUM- fumarase, G3PD1ir- glycerol-3-phosphate dehydrogenase, G3PT- glycerol-1-phosphatase, GAPD- glyceraldehyde-3-phosphate dehydrogenase, GHMT2r- serine hydroxymethyltransferase, GND- 6-phosphogluconate dehydrogenase, HEX- hexokinase, ICD- mitochondrial isocitrate dehydrogenase, MDH- mitochondrial malate dehydrogenase, ME- mitochondrial malic enzyme, PDC- pyruvate decarboxylase, PDH- pyruvate dehydrogenase, PFK- phosphofructokinase, PGI- phosphoglucose isomerase, PGK- 3-phosphoglycerate kinase, PGMT- phosphoglucomutase, PP3- sum of the non-oxidative reactions of the pentose phosphate pathway producing glyceraldehyde-3-phosphate, PP6- sum of the non-oxidative reactions of the pentose phosphate pathway producing fructose-6-phosphate, PSP- phosphoserine phosphatase, PYC- pyruvate carboxylase, PYK- pyruvate kinase, SUCD- succinate dehydrogenase, SUCOAS- succinyl-CoA ligase, THRS- threonine synthase, TPI- triose phosphate isomerase. Metabolites: 13dPG- 1,3-diphosphoglycerate, 3PG- 3-phosphoglycerate, AcCoA- acetyl-CoA, Akg- 2-oxoglutarate, Cit- citrate, DHAP- dihydroxyacetone-phosphate, Fum- fumarate, G3P- glyceraldehyde-3-phosphate, Icit- isocitrate, Mal - L-malate, Oaa- oxaloacetate, Ser- L-serine, Succ- succinate, SucCoa- succinyl-CoA.(For interpretation of the references to color in this figure legend, the reader is referred to the web version of this article.)

Automatic matches of the figure's words to Homo sapiens gene names (unchecked): PDC, MAL, CIT
